3beta-Hydroxy-9beta-pimara-7,15-diene-19,6beta-olide (cpd17999) in ModelSEED biochemistry

formula C20H28O3, charge 0; SMILES C=C[C@]1(C)CC[C@@H]2C(=C[C@H]3OC(=O)[C@]4(C)[C@H]3[C@]2(C)CC[C@@H]4O)C1; InChIKey SPZLJXUKZRAIQP-KSYFULEYSA-N

Synonyms: 3beta-hydroxy-6beta,18-epoxy-9beta-pimara-7,15-dien-18-one; 3beta-hydroxy-9beta-pimara-7,15-dien-19,6beta-olide

KEGG C18016; MetaCyc CPD-9905; ChEBI 49195

Formed in:
- 9beta-Pimara-7,15-dien-19-oate <=> 3beta-Hydroxy-9beta-pimara-7,15-diene-19,6beta-olide (rxn15983)
- 6beta-hydroxy-9beta-pimara-7,15-diene => 3beta-Hydroxy-9beta-pimara-7,15-diene-19,6beta-olide (rxn46405)
Consumed in:
- NAD + 3beta-Hydroxy-9beta-pimara-7,15-diene-19,6beta-olide <=> NADH + H+ + Momilactone A (rxn14153, EC 1.1.1.295)
- NADP + 3beta-Hydroxy-9beta-pimara-7,15-diene-19,6beta-olide <=> NADPH + H+ + Momilactone A (rxn14239, EC 1.1.1.295)
- 3beta-Hydroxy-9beta-pimara-7,15-diene-19,6beta-olide + NAD-P-OR-NOP <=> H+ + Momilactone A + NADH-P-OR-NOP (rxn25484, EC 1.1.1.295)